Organism: Homo sapiens

Regulation collected from pathway and interaction resources:
- Binding partners, no direction known: TBC1D10A [HuRI, IntAct; PMID 25416956, 32296183]

Intercellular roles and location: intracellular

Target: TEX13A
Identifier: Q9BXU3
Protein name: Testis-expressed protein 13A